MNXR161221: Phospholipid: diacylglycerol acyltransferase (16:1(9Z)/20:4(5Z,8Z,11Z,14Z)/16:0)

Reaction: 1,2-Diacyl-sn-glycerol(16:1(9Z)/20:4(5Z,8Z,11Z,14Z)) + Phosphatidylethanolamine(16:1(9Z)/16:0) = Triacylglycerol (16:1(9Z)/20:4(5Z,8Z,11Z,14Z)/16:0) + a 1-acyl-sn-glycero-3-phosphoethanolamine (n-C16:1)
Not balanced or not checked.
Compounds:
- 1,2-Diacyl-sn-glycerol(16:1(9Z)/20:4(5Z,8Z,11Z,14Z)) (MNXM1091528; biggM:12dgr1619Z204n6)
- Phosphatidylethanolamine(16:1(9Z)/16:0) (MNXM1093856; biggM:pe1619Z160)
- Triacylglycerol (16:1(9Z)/20:4(5Z,8Z,11Z,14Z)/16:0) (MNXM1094199; biggM:tag1619Z204n6160)
- a 1-acyl-sn-glycero-3-phosphoethanolamine (n-C16:1) (MNXM6601; metacycM:CPD0-2151), C21H42NO7P, charge 0, SMILES CCCCCCCCC=CCCCCCC(=O)OC[C@@H](O)COP(=O)([O-])OCC[NH3+]

The same reaction in each source database:
- BiGG PLDAGAT_HDE_ARA_PALM_PE_11_c (Phospholipid: diacylglycerol acyltransferase (16:1(9Z)/20:4(5Z,8Z,11Z,14Z)/16:0)): 1-Acyl-sn-glycero-3-phosphoethanolamine (n-C16:1) + Triacylglycerol (16:1(9Z)/20:4(5Z,8Z,11Z,14Z)/16:0) = 1,2-Diacyl-sn-glycerol(16:1(9Z)/20:4(5Z,8Z,11Z,14Z)) + Phosphatidylethanolamine(16:1(9Z)/16:0)
